Glucuronides
Homo sapiens, Comparative Toxicogenomics Database, MeSH D020719

Interactions in context:
- UGT1A1 promoter polymorphism affects the reaction [2-hydroxyamino-1-methyl-6-phenylimidazo(4,5-b)pyridine binds to Glucuronides] (PMID 15986396)
- UGT1A1 protein promotes the reaction [2-hydroxyamino-1-methyl-6-phenylimidazo(4,5-b)pyridine binds to Glucuronides] (PMID 15986396)
- [UGT1A1 protein results in increased metabolism of Warfarin] which results in increased chemical synthesis of Glucuronides (PMID 19408964)
- [UGT1A10 protein results in increased metabolism of Warfarin] which results in increased chemical synthesis of Glucuronides (PMID 19408964)
- UGT1A4 protein promotes the reaction [2-hydroxyamino-1-methyl-6-phenylimidazo(4,5-b)pyridine binds to Glucuronides] (PMID 15986396)
- UGT1A8 protein promotes the reaction [2-hydroxyamino-1-methyl-6-phenylimidazo(4,5-b)pyridine binds to Glucuronides] (PMID 15986396)
- UGT1A9 protein promotes the reaction [2-hydroxyamino-1-methyl-6-phenylimidazo(4,5-b)pyridine binds to Glucuronides] (PMID 15986396)
- UGT2B10 protein promotes the reaction [2-hydroxyamino-1-methyl-6-phenylimidazo(4,5-b)pyridine binds to Glucuronides] (PMID 15986396)
